Pathway figure: Model proposed in this study
Paper: Cytosolic phospholipase A2α regulates G1 progression through modulating FOXO1 activity. Said Movahedi Naini, et al. FASEB J. 2016 Mar;30(3):1155-1170. PMC4750418, F10
Automatic matches of the figure's words to Mus musculus gene names (unchecked): ras, Foxo1, Ccnd1

Caption: The model proposed in this study. PDGF is known to activate PI3K/AKT and RAF/MEK/ERK pathways. ERK phosphorylates cPLA2α, which leads to activation of cPLA2α and production of PGE2. Binding of PGE2 to EP4 receptor activates the PI3K/AKT/FOXO1 pathway, ultimately enhancing G1 progression through FOXO1 nuclear export and modulating cyclin D1 and p27Kip1 expression. Moreover, the RAF/MEK/ERK signaling pathway regulates cyclin D1 and p27Kip1 expression through cPLA2α-independent mechanisms. MEK (PD98059), cPLA2α (pyrrophenone), PI3K (Ly294002), and FOXO1 (AS1842856) inhibitors were used in this study to elucidate the role of each pathway in the regulation of the G1 progression. C, cytoplasm; N, nucleus.
